Cox7a1 (MGI:MGI:1316714)
GO-CAM causal activity model. Organism: Mus musculus.

Other statements:
- Cox7a1 (located in mitochondrion (part of brain)) [high throughput direct assay: PMID 14651853]
- Cox7a1 (located in mitochondrion (part of heart)) [high throughput direct assay: PMID 14651853]
- Cox7a1 (located in mitochondrion (part of liver)) [high throughput direct assay: PMID 14651853]
- Cox7a1 (located in mitochondrion (part of metanephros)) [high throughput direct assay: PMID 14651853]
- Cox7a1 (located in mitochondrion) [high throughput direct assay: PMID 18614015]